SynGO synapse annotation of Faah
GO-CAM causal activity model. Organism: Mus musculus.
Rationale: Figure 2: Overexpression of FAAH in hippocampal glutamatergic neurons leads to increased degradation of anandamide (AEA) and palmitoylethanolamide (PEA). Figure 3: Elevated FAAH levels in hippocampal pyramidal neurons increase LTP, but not eLTD, iLTD, DSE, or DSI in hippocampal CA1 pyramidal cells. "This approach led to specific FAAH overexpression at the postsynaptic site of CA1-CA3 neurons, to increased FAAH enzymatic activity, and, in consequence, to decreased hippocampal levels of AEA and palmitoylethanolamide (PEA), but the levels of the second major endocannabinoid 2-arachidonoyl glycerol (2-AG) and of oleoylethanolamide (OEA) were unchanged.". Experimental description: M&M: "Male mice (2-3 months old) were housed in temperature-controlled and humidity-controlled rooms with a 12-h light-dark cycle and food provided ad libitum." Endocannabinoid extraction and liquid chromatography-mass spectrometry: Lipid extractions and determination of AEA, PEA, OEA, 2-AG, and AA concentrations were performed as previously described [24]. PMID:36152174
Gene products: Faah

Annotated activities:
1. activity of Faah [PMID 30532004]
   part of: regulation of trans-synaptic signaling by endocannabinoid, modulating synaptic transmission (occurs in glutamatergic synapse (part of hippocampal formation)) [PMID 30532004]